# Safrazine hydrochloride (JAN)
KEGG drug D01888

## Properties
* Formula: C11H16N2O2. HCl
* Exact mass: 244.0979
* Mol weight: 244.72

## Efficacy
* Antidepressant, Monoamine oxidase (MAO) inhibitor

## Targets
* MAO

## Pathways of the targets
* Glycine, serine and threonine metabolism (hsa00260)
* Arginine and proline metabolism (hsa00330)
* Histidine metabolism (hsa00340)
* Tyrosine metabolism (hsa00350)
* Phenylalanine metabolism (hsa00360)
* Tryptophan metabolism (hsa00380)
* Drug metabolism - cytochrome P450 (hsa00982)
* Serotonergic synapse (hsa04726)
* Dopaminergic synapse (hsa04728)

## Interactions
* Drug interaction

## Class
* Neuropsychiatric agent
* DG01568  MAO inhibitor
* DG01519  Non-selective monoamine oxidase inhibitor

## Classification
* Drug groups > Neuropsychiatric agent > DG01568  MAO inhibitor > DG01519  Non-selective monoamine oxidase inhibitor
* Target-based classification of drugs > Enzymes > Oxidoreductases (EC1) > Amine oxidases > MAO

## Cross-references
* CAS: 7296-30-2
* PubChem: 7848950
* ChEBI: 32113
* LigandBox: D01888
